EC 3.4.21.77: semenogelase (BRENDA) (part 1 of 4)
Reaction: Preferential cleavage: -Tyr-/-
Class: Hydrolases > Acting on peptide bonds (peptidases) > Serine endopeptidases
Synonyms: 7S nerve growth factor gamma chain, antigen (human clone lambdaHPSA-1 prostate-specific protein moiety reduced), antigen PSA (human clone 5P1 protein moiety reduced), antigen PSA (human prostate-specific), gamma-NGF, gamma-seminoglycoprotein (human protein moiety reduced), gamma-seminoprotein, gamma-SM, GK3, glandular kallikrein, glandular kallikrein 3, hK3/PSA, K3, K4, kallikrein 3, kallikrein-related peptidase 3, kallikrein-related peptidase-3, KLK3, P-30 antigen, prostate specific antigen, prostate stem cell antigen, prostate-specific antigen, prostate-specific antigen kallikrein, Prostate-specific membrane antigen, PSA, PSA-SV5, PSCA, PSMA, S01.162, seminal proteinase, seminin, six-transmembrane epithelial antigen of the prostate, STEAP, tissue kallikrein

Boeckmann, B.; Bairoch, A.; Apweiler, R.; Blatter, M.C.; Estreicher, A.; Gasteiger, E.; Martin M.J.; Michoud, K.; O'Donovan, C.; Phan, I.; Pilbout, S.; Schneider, M. The SWISS-PROT protein knowledgebase and its supplement TrEMBL (2003), Nucleic Acids Res., 31, 365-370.
Organisms: Homo sapiens, Macaca mulatta, Mus musculus, Rattus norvegicus
Protein: KLK3 (P07288) (KLK3 (P07288): enzyme precursor; KLK3 (P07288): gene KLK3 or APS) [Homo sapiens]; KLK3 (P33619) (KLK3 (P33619): gene KLK3 or APS; KLK3 (P33619): enzyme presursor; KLK3 (P33619): rhesus macaque) [Macaca mulatta]; Klk1b3 (P00756) (Klk1b3 (P00756): gene KLK3 or NGFG; Klk1b3 (P00756): glandular kallikrein K3 precursor) [Mus musculus]; Klk3 (P15950) (Klk3 (P15950): gene KLK3; Klk3 (P15950): glandular kallikrein 3 fragment) [Rattus norvegicus]
Source tissue: submandibular gland [Rattus norvegicus]
Names used: 7S nerve growth factor gamma chain [Mus musculus]; gamma-NGF [Mus musculus]; gamma-seminoprotein [Homo sapiens, Macaca mulatta]; GK3 [Mus musculus]; glandular kallikrein 3 [Rattus norvegicus]; K3 [Homo sapiens, Macaca mulatta, Rattus norvegicus, Mus musculus]; tissue kallikrein [Mus musculus]

Yousef, G.M.; Diamandis, E.P. The new human tissue kallikrein gene family: structure, function, and association to disease (2001), Endocr. Rev., 22, 184-204.
Organisms: Homo sapiens
Protein: KLK3 (P07288)
Reaction and mechanism: Preferential cleavage: -Tyr-/- (enzyme is a serine protease); Preferential cleavage: -Tyr-/- (enzyme contains a serine residue in the substrate binding pocket); Preferential cleavage: -Tyr-/- (enzyme shows chymotrypsin-like activity)
Natural substrates and products: Fibronectin + H2O -> ?; insulin-like growth factor binding protein-3 + H2O -> insulin-like growth factor I + ? (product: i.e. IGF-I); enzyme is regulated by steroid hormones, it contains 2 androgen-response elements in the proximal PSA promotor; stimulates cell detachment and facilitates tumor spread; plasminogen + H2O -> plasmin + ?; polypeptide + H2O -> peptides (enzyme possibly is involved in the processing of insulin-like growth factor binding protein 3); proform of transforming growth factor-beta + H2O -> transforming growth factor-beta + ? (product: i.e. IGF-beta); semenogelin + H2O -> semenogelin fractions
Substrates and products: polypeptide + H2O -> peptides; semenogelin + H2O -> semenogelin fragments (semenogelins I and II)
Activators (+): androgens (upregulation); progestins (upregulation in breast cancer)
Localisation: extracellular (secretion)
Source tissue: breast (female); breast carcinoma cell; BT-474 cell (breast carcinoma cell line, enzyme is upregulated by progestins and androgens); lung; prostate (highest expression level); prostate cancer cell (upregulation of gene expression by androgens); prostate cancer cell (metastatic prostate adenocarcinoma cell line LNCaP); salivary gland; seminal plasma; T47-D cell (breast carcinoma cell line, enzyme is upregulated by progestins and androgens); thyroid gland; trachea
Post-translational modification: proteolytic modification (enzyme can be activated by recombinant kallikrein 2)
Cloning: gene hK3 or KLK3, genetic organization and structure of the kallikrein gene family, clustered on chromosome 19q13.3-q13.4
Application: medicine (enzyme is a marker for cancer); medicine (used in the diagnosis of prostate cancer)
Names used: K3; prostate-specific antigen

Christensson, A.; Laurell, C.B.; Lilja, H. Enzymatic activity of prostate-specific antigen and its reactions with extracellular serine proteinase inhibitors (1990), Eur. J. Biochem., 194, 755-763.
Organisms: Homo sapiens
Substrates and products: Arg-Pro-Tyr 4-nitroanilide + H2O -> Arg-Pro-Tyr + 4-nitroaniline; Lys-Val-Tyr 4-nitroanilide + H2O -> Lys-Val-Tyr + 4-nitroaniline; semenogelin + H2O -> semenogelin fragments
Inhibitors (-): alpha1-Aantichymotrypsin; alpha2-Macroglobulin; Pregnancy-zone protein
KM: 1.3 mM for Lys-Val-Tyr 4-nitroanilide; 1.7 mM for Arg-Pro-Tyr 4-nitroanilide
kcat: 0.022 s-1 for Lys-Val-Tyr 4-nitroanilide; 0.028 s-1 for Arg-Pro-Tyr 4-nitroanilide
Source tissue: semen
Purification: one third of the purified protein is enzymatically inactive, due to carboxy-terminal cleavage of Lys145

Digby, M.; Zhang, X.Y.; Richards, R.I. Human prostate specific antigen (PSA) gene: structure and linkage to the kallikrein-like gene, hGK-1 (1989), Nucleic Acids Res., 17, 2137.
Organisms: Homo sapiens
Cloning: structure of the gene and linkage to the kallikrein-like gene hGK-1

Schaller, J.; Akiyama, K.; Tsuda, R.; Hara, M.; Marti, T.; Rickli, E.E. Isolation, characterization and amino-acid sequence of gamma-seminoprotein, a glycoprotein from human seminal plasma (1987), Eur. J. Biochem., 170, 111-120.
Organisms: Homo sapiens
Reaction and mechanism: Preferential cleavage: -Tyr-/- (participation of His41, Asp96 and Ser189 in the active site)
Substrates and products: N,N-dimethylated casein + H2O -> ?
Inhibitors (-): diisopropylfluorophosphate; Hg2+; PMSF; Zn2+
Source tissue: seminal plasma
Post-translational modification: glycoprotein (a single N-linked carbohydrate side chain is attached to Asn45); glycoprotein (complex structure of the oligosaccharide)
Molecular weight: 26080 Da (calculation from amino acid sequence)
pH optimum: 8 (substrate N,N-dimethylated casein)

Watt, K.W.K.; Lee, P.J.; M`Timkulu, T.; Chan, W.P.; Loor, R. Human prostate-specific antigen: structural and functional similarity with serine proteases (1986), Proc. Natl. Acad. Sci. USA, 83, 3166-3170.
Organisms: Homo sapiens
Substrates and products: N-alpha-benzoyl-DL-Arg 4-nitroanilide + H2O -> N-alpha-benzoyl-DL-Arg + 4-nitroaniline (trypsin-like activity); N-succinyl-L-Ala-L-Ala-L-Pro-L-Phe 4-nitroanilide + H2O -> N-succinyl-L-Ala-L-Ala-L-Pro-L-Phe + 4-nitroaniline (chymotrypsin-like activity)
Inhibitors (-): Aprotinin; diisopropylfluorophosphate; L-1-tosylamido-2-phenylethyl chloromethyl ketone; leupeptin; PMSF; Soybean trypsin inhibitor; spermidine; Zn2+
KM: 15.3 mM for N-succinyl-L-Ala-L-Ala-L-Pro-L-Phe 4-nitroanilide
kcat: 0.075 s-1 for N-succinyl-L-Ala-L-Ala-L-Pro-L-Phe 4-nitroanilide
Source tissue: seminal plasma
Post-translational modification: glycoprotein (an N-linked carbohydrate side chain is predicted at Asp45, and O-linked carbohydrate side chains are possibly attached to Ser69, Thr70 and Ser71)
Molecular weight: 26500 Da (calculation from amino acid sequence)

Riegman, P.H.J.; Vlietstra, R.J.; van der Korput, J.A.G.M.; Romijn, J.C.; Trapman, J. Characterization of the prostate-specific antigen gene: a novel human kallikrein-like gene (1989), Biochem. Biophys. Res. Commun., 159, 95-102.
Organisms: Homo sapiens
Cloning: gene structure

Lundwall, A.; Lilja, H. Molecular cloning of human prostate specific antigen cDNA (1987), FEBS Lett., 214, 317-322.
Organisms: Homo sapiens
Source tissue: prostate
Molecular weight: 26080 Da (calculation from nucleotide sequence, unglycosylated protein)

Lundwall, A. Characterization of the gene for prostate-specific antigen, a human glandular kallikrein (1989), Biochem. Biophys. Res. Commun., 161, 1151-1159.
Organisms: Homo sapiens

Frenette, G.; Tremblay, R.R.; Lazure, C.; Dube, J.Y. Prostatic kallikrein hK2, but not prostate-specific antigen (hK3), activates single-chain urokinase-type plasminogen activator (1997), Int. J. Cancer, 71, 897-899.
Organisms: Homo sapiens
Natural substrates and products: polypeptide + H2O -> peptides
Substrates and products: no activation of single-chain urokinase; enzyme shows no trypsin-like activity
Localisation: extracellular (secretion)
Source tissue: prostate; seminal plasma
Subunits: x * 34000, SDS-PAGE
Molecular weight: 34000 Da (x * 34000, SDS-PAGE)
Names used: K3; prostate-specific antigen

Deperthes, D.; Marceau, F.; Frenette, G.; Lazure, C.; Tremblay, R.R.; Dube, J.Y. Human kallikrein hK2 has low kininogenase activity while prostate-specific antigen (hK3) has none (1997), Biochim. Biophys. Acta, 1343, 102-106.
Organisms: Homo sapiens
Reaction and mechanism: Preferential cleavage: -Tyr-/- (enzyme shows chymotrypsin-like activity)
Natural substrates and products: polypeptide + H2O -> peptides
Substrates and products: enzyme has no kininogenase activity; enzyme shows no trypsin-like activity; no activity with carbobenzoxylysine thiobenzyl ester
Source tissue: prostate
Names used: K3; prostate-specific antigen

Bourgeois, L.; Brillard-Bourdet, M.; Deperthes, D.; Juliano, M.A.; Juliano, L.; Tremblay, R.R.; Dube, J.Y.; Gauthier, F. Serpin-derived peptide substrates for investigating the substrate specificity of human tissue kallikreins hK1 and hK2 (1997), J. Biol. Chem., 272, 29590-29595.
Organisms: Homo sapiens
Reaction and mechanism: Preferential cleavage: -Tyr-/- (enzyme shows chymotrypsin-like activity)
Natural substrates and products: Fibronectin + H2O -> ? (enzyme participates in sperm liquefaction by cleaving fibronectin and semenogelins, the major components of the seminal vesicle coagulum after ejaculation); polypeptide + H2O -> peptides (enzyme possibly is involved in the processing of insulin-like growth factor binding protein 3); semenogelin + H2O -> semenogelin fractions (enzyme participates in sperm liquefaction by cleaving fibronectin and semenogelins, the major components of the seminal vesicle coagulum after ejaculation)
Substrates and products: Fibronectin + H2O -> ?; polypeptide + H2O -> peptides; semenogelin + H2O -> semenogelin fragments
Source tissue: prostate
Application: medicine (enzyme is a marker for prostatic disease)
Names used: K3; prostate-specific antigen

Väisanen, V.; Lovgren, J.; Hellman, J.; Piironen, T.; Lilja, H.; Pettersson, K. Characterization and processing of prostate specific antigen (hK3) and human glandular kallikrein (hK2) secreted by LNCaP cells (1999), Prostate Cancer Prostatic. Dis., 2, 91-97.
Organisms: Homo sapiens
Protein: 2 isozyme of the zymogen with different pI, several isoforms with different pIs of the mature enzyme
Natural substrates and products: enzyme can be activated by recombinant kallikrein 2; polypeptide + H2O -> peptides
Substrates and products: KGISSQY-7-amido-4-methylcoumarin + H2O -> KGISSQY + 7-amino-4-methylcoumarin (fluorogenic substrate); PFR-7-amido-4-methylcoumarin + H2O -> PFR + 7-amino-4-methylcoumarin (fluorogenic substrate)
Activators (+): inactive proPSA enzyme can be activated by recombinant kallikrein 2 to the mature form
Inhibitors (-): serum (inhibits the mature enzyme)
Localisation: extracellular (secretion)
Source tissue: prostate; prostate cancer cell (very low content of free enzyme); prostate cancer cell (produces equal amounts of zymogen proPSA and one-chain mature enzyme form, no intermediate forms); prostate cancer cell (metastatic prostate adenocarcinoma cell line LNCaP); serum (enzyme is mainly complexed to alpha1-antichymotrypsin, i.e. ACT, a small part of free enzyme)
Post-translational modification: proteolytic modification (enzyme can be activated by recombinant kallikrein 2)
Subunits: active mature enzyme consists of only 1 chain
Molecular weight: 28110-30000 Da (inactive zymogen peak 2, gel filtration, SDS-PAGE and mass spectrometry); 28880-30000 Da (active mature enzyme, gel filtration and mass spectrometry); 87000 Da (inactive zymogen peak 1, gel filtration)
pI: 6.4 (several isozymes of active mature enzyme); 8.2 (2 enzyme proforms with different pI: pH 8.2 and pH 8.4); 8.4 (2 enzyme proforms with different pI: pH 8.2 and pH 8.4)
Purification: from LNCaP cell culture medium
Application: medicine (the size of the fraction of free enzyme in serum is a marker to distinguish benign hyperplasia from malignant carcinoma)
Names used: K3; prostate specific antigen; prostate-specific antigen

Malm, J.; Hellman, J.; Hogg, P.; Lilja, H. Enzymatic action of prostate-specific antigen (PSA or hK3): substrate specificity and regulation by Zn(2+), a tight-binding inhibitor (2000), Prostate, 45, 132-139.
Organisms: Homo sapiens
Reaction and mechanism: Preferential cleavage: -Tyr-/- (cleaves at the C-terminal side of several amino acids residues, like tyrosine, glutamine, histidine, asparic acid, leucine, serine, and asparagine, not at arginine, lysine, phenylalanine, tryptophan, or methionine residues); Preferential cleavage: -Tyr-/- (enzyme shows a substrate specificity different from trypsin, chymotrypsin, and kallikrein 1 and 2)
Natural substrates and products: polypeptide + H2O -> peptides; semenogelin + H2O -> semenogelin fractions (semenogelins I and II, cleavage results in liquefaction and release of motil spermatozoa)
Substrates and products: methoxy-succinyl-Arg-Pro-Tyr-4-nitroanilide + H2O -> methoxy-succinyl-Arg-Pro-Tyr + 4-nitroaniline (chromogenic substrate); methoxy-succinyl-Arg-Pro-Tyr-4-nitroanilide + H2O -> methoxy-succinyl-Arg-Pro-Tyr + 4-nitroaniline (i.e. S2586); semenogelin + H2O -> semenogelin fragments (semenogelins I and II); semenogelin + H2O -> semenogelin fragments (semenogelin I contains 18 cleavage sites, semenogelin II contains 16 cleavage sites)
Inhibitors (-): alpha1-Aantichymotrypsin (complex formation); Cd2+ (competitive to other metal ions); Co2+ (competitive to other metal ions); Cu2+ (competitive to other metal ions); Hg2+ (competitive to other metal ions); Zn2+ (50% inhibition at 0.02 mM, 25fold molar excess of Zn2+ to enzyme; competitive to substrate and other metal ions, modeling; strong, tight-binding inhibitor)
Ki: 0.0056 mM for Zn2+ (pH 8.0, 37°C, with methoxy-succinyl-Arg-Pro-Tyr-4-nitrophenyl)
Localisation: extracellular (secretion)
Source tissue: semen; seminal plasma
pH optimum: 8 (assay at)
Temperature optimum: 37 °C (assay at)
Stability: stable at 0.5 M urea in the activity assay, which is needed to prevent coagualtion of th semenogelins
Names used: K3; prostate-specific antigen

Brillard-Bourdet, M.; Rehault, S.; Juliano, L.; Ferrer, M.; Moreau, T.; Gauthier, F. Amidolytic activity of prostatic acid phosphatase on human semenogelins and semenogelin-derived synthetic substrates (2002), Eur. J. Biochem., 269, 390-395.
Organisms: Homo sapiens
Reaction and mechanism: Preferential cleavage: -Tyr-/- (enzyme is a serine protease)
Natural substrates and products: polypeptide + H2O -> peptides; semenogelin + H2O -> semenogelin fractions
Substrates and products: o-aminobenzoyl-ISYQSSSTEEQ ethylene diamine 2,4-dinitrophenyl + 2 H2O -> o-aminobenzoyl-ISYQ + SSST + EEQ ethylene diamine 2,4-dinitrophenyl (substrate is intramolecularly quenched); o-aminobenzoyl-ISYQSSSTEEQ ethylene diamine 2,4-dinitrophenyl + 2 H2O -> o-aminobenzoyl-ISYQ + SSST + EEQ ethylene diamine 2,4-dinitrophenyl (synthetic fluorogenic substrate, that encompasses a sequence containing a major ex vivo cleavage site , the Gln266-Ser267 bond of semenogelin I); semenogelin + H2O -> semenogelin fragments
Names used: K3; prostate-specific antigen

Rehault, S.; Brillard-Bourdet, M.; Bourgois, L.; Frenette, G.; Juliano, L.; Gauthier, F.; Moreau, T. Design of new and sensitive fluorogenic substrates for human kallikrein hK3 (prostate-specific antigen) derived from semenogelin sequences (2002), Biochim. Biophys. Acta, 1596, 55-62.
Organisms: Homo sapiens
Reaction and mechanism: Preferential cleavage: -Tyr-/- (enzyme is a serine protease); Preferential cleavage: -Tyr-/- (enzyme shows chymotrypsin-like activity)
Natural substrates and products: polypeptide + H2O -> peptides; semenogelin + H2O -> semenogelin fractions
Substrates and products: o-aminobenzoyl-ISYQSSSTEEQ ethylene diamine 2,4-dinitrophenyl + H2O -> o-aminobenzoyl-ISY + QSSSTEEQ ethylene diamine 2,4-dinitrophenyl (substrate is intramolecularly quenched); o-aminobenzoyl-ISYQSSSTEEQ ethylene diamine 2,4-dinitrophenyl + H2O -> o-aminobenzoyl-ISY + QSSSTEEQ ethylene diamine 2,4-dinitrophenyl (synthetic fluorogenic substrate); o-aminobenzoyl-NKISYQSSSQ ethylene diamine 2,4-dinitrophenyl + H2O -> o-aminobenzoyl-NKISY + Q + SSSQ ethylene diamine 2,4-dinitrophenyl (substrate is intramolecularly quenched); o-aminobenzoyl-NKISYQSSSQ ethylene diamine 2,4-dinitrophenyl + H2O -> o-aminobenzoyl-NKISY + Q + SSSQ ethylene diamine 2,4-dinitrophenyl (synthetic fluorogenic substrate); o-aminobenzoyl-SSIYSNTEEQ ethylene diamine 2,4-dinitrophenyl + H2O -> o-aminobenzoyl-SSIY + SNTEEQ ethylene diamine 2,4-dinitrophenyl (substrate is intramolecularly quenched); o-aminobenzoyl-SSIYSNTEEQ ethylene diamine 2,4-dinitrophenyl + H2O -> o-aminobenzoyl-SSIY + SNTEEQ ethylene diamine 2,4-dinitrophenyl (synthetic fluorogenic substrate); o-aminobenzoyl-SSIYSNTEEQ ethylene diamine 2,4-dinitrophenyl + H2O -> o-aminobenzoyl-SSIY + SNTEEQ ethylene diamine 2,4-dinitrophenyl (sequence contains ex vivo cleavage sites of semenogelin I); o-aminobenzoyl-SSQYSNTEEQ ethylene diamine 2,4-dinitrophenyl + H2O -> o-aminobenzoyl-SSQY + SNTEEQ ethylene diamine 2,4-dinitrophenyl (substrate is intramolecularly quenched); o-aminobenzoyl-SSQYSNTEEQ ethylene diamine 2,4-dinitrophenyl + H2O -> o-aminobenzoyl-SSQY + SNTEEQ ethylene diamine 2,4-dinitrophenyl (synthetic fluorogenic substrate); o-aminobenzoyl-SSQYSNTEEQ ethylene diamine 2,4-dinitrophenyl + H2O -> o-aminobenzoyl-SSQY + SNTEEQ ethylene diamine 2,4-dinitrophenyl (sequence contains ex vivo cleavage sites of semenogelin I); semenogelin + H2O -> semenogelin fragments
Localisation: extracellular (secretion)
Source tissue: seminal plasma
pH optimum: 8.3 (assay at)
Temperature optimum: 37 °C (assay at)
Application: medicine (used in the diagnosis of prostate cancer)
Names used: K3; prostate-specific antigen

Beaufort, N.; Debela, M.; Creutzburg, S.; Kellermann, J.; Bode, W.; Schmitt, M.; Pidard, D.; Magdolen, V. Interplay of human tissue kallikrein 4 (hK4) with the plasminogen activation system: hK4 regulates the structure and functions of the urokinase-type plasminogen activator receptor (uPAR) (2006), Biol. Chem., 387, 217-222.
Organisms: Homo sapiens
Protein: isoform tissue kallikrein 4, hK4
Substrates and products: urokinase-type plasminogen activator receptor + H2O -> ? (product: cleavage within D1-D2 linker sequence and in its D3 juxtamembrane domain)
Application: medicine (enzyme may modulate the tumor-associated urokinase-type plasminogen activator/urokinase-type plasminogen activator receptor-system activity by either activating the pro-enzyme form of plasminogen activator or cleaving the cell surface-associated receptor)
Names used: K4

Olsson, A.Y.; Bjartell, A.; Lilja, H.; Lundwall, A. Expression of prostate-specific antigen (PSA) and human glandular kallikrein 2 (hK2) in ileum and other extraprostatic tissues (2005), Int. J. Cancer, 113, 290-297.
Organisms: Homo sapiens
Protein: isoform prostate specific antigen
Source tissue: epithelium (secretory epithelial cells, concentration of enzyme in nonprostatic tissue represents less than 1% of the amount in normal prostate); ileum (Paneth cells, pronounced expression of enzyme); prostate gland (concentration of enzyme in nonprostatic tissue represents less than 1% of the amount in normal prostate)
Application: diagnostics (concentration of enzyme in nonprostatic tissue represents less than 1% of the amount in normal prostate. Thus enzyme released from sources other than the prostate may add to the plasma pool, but it is unlikely that nonprostatic enzyme normally can interfere with the diagnosis of prostate cancer)

Acevedo, B.; Perera, Y.; Torres, E.; Penton, D.; Ayala, M.; Gavilondo, J. Fast and novel purification method to obtain the prostate specific antigen (PSA) from human seminal plasma (2006), Prostate, 66, 1029-1036.
Organisms: Homo sapiens
Source tissue: semen
Subunits: x * 34000, SDS-PAGE
Molecular weight: 34000 Da (x * 34000, SDS-PAGE)
Purification: fast purification method with 90% of purity and 50% of recovery

Pampalakis, G.; Scorilas, A.; Sotiropoulou, G. Novel splice variants of prostate-specific antigen and applications in diagnosis of prostate cancer (2008), Clin. Biochem., 41, 591-597.
Organisms: Homo sapiens
Source tissue: LNCaP cell; splice variant PSA-SV5 is absent in normal breast cells and in breast and ovarian cancer cell lines; PC-3 cell
Application: medicine (splice variant PSA-SV5 may have applications as a biomarker in clinical diagnosis of prostate cancer based on its expression in a much higher percentage of prostate cancers compared to benign prostate hyperplasia)
Names used: kallikrein 3; KLK3; prostate-specific antigen; PSA-SV5

Debela, M.; Magdolen, V.; Schechter, N.; Valachova, M.; Lottspeich, F.; Craik, C.S.; Choe, Y.; Bode, W.; Goettig, P. Specificity profiling of seven human tissue kallikreins reveals individual subsite preferences (2006), J. Biol. Chem., 281, 25678-25688.
Organisms: Homo sapiens
Substrates and products: slightly prefers Met over Nle and Ala at the P1 position of the fluorogenic substrates but also tolerates Leu, Tyr, Phe, and the basic residues Arg and Lys, whereas Asp and Thr are not accepted at all, In the S2 subsite Leu is slightly preferred over Ala, Gln, Met, and Tyr; succinyl-AAPF-7-amido-4-methylcoumarin + H2O -> succinyl-AAPF + 7-amino-4-methylcoumarin
Inhibitors (-): Aprotinin (efficient inhibition); Bovine pancreatic trypsin inhibitor (efficient inhibition)
Source tissue: prostate gland
Cloning: expressed in Escherichia coli M15(pREP4) cells
Purification: nickel-nitrilotriacetic acid-Sepharose column chromatography and benzamidine-Sepharose column chromatography
Names used: hK3/PSA (exhibits a chymotrypsin-like specificity preferring large hydrophobic or polar residues at the P1 position); prostate-specific antigen; PSA

Jeong, S.; Lee, S.W. Expression and purification of recombinant active prostate-specific antigen from Escherichia coli (2007), J. Microbiol. Biotechnol., 17, 840-846.
Organisms: Homo sapiens
Protein: KLK3 (P07288)
Substrates and products: morpholinocarbonyl-His-Ser-Ser-Lys-Leu-Gln-7-amido-4-(trifluoromethyl)-coumarin + H2O -> ?
Specific activity: 0.004 µmol/min/mg (purified recombinant active PSA)
Source tissue: LNCaP cell
Subunits: monomer (1 * 55000, SDS-PAGE, proPSA, 1 * 54000, SDS-PAGE, active PSA)
Molecular weight: 54000 Da (1 * 55000, SDS-PAGE, proPSA, 1 * 54000, SDS-PAGE, active PSA); 55000 Da (1 * 55000, SDS-PAGE, proPSA, 1 * 54000, SDS-PAGE, active PSA)
Cloning: proPSA and active PSA cDNA cleaved with EcoRI and HindIII and cloned into vector pET28(a)+, expressed in Escherichia coli strain BL21(DE3). Recombinant vector cleaved with EcoRI and XhoI, inserted into vector pGEX4T-1 and expressed in Escherichia coli strain BL21(DE3)
Purification: by lysozyme, sonication, and centrifugation, His-tagged PSA solublized from inclusion bodies by urea and purified on nickel-chelate resin. GST-fused PSA solublized from inclusion bodies by sarcosyl and purified on glutathione agarose beads
Application: medicine (purified active PSA has a potential use in prostate cancer diagnostics and/or therapeutics)
Names used: prostate-specific antigen; PSA

Menez, R.; Michel, S.; Muller, B.H.; Bossus, M.; Ducancel, F.; Jolivet-Reynaud, C.; Stura, E.A. Crystal structure of a ternary complex between human prostate-specific antigen, its substrate acyl intermediate and an activating antibody (2008), J. Mol. Biol., 376, 1021-1033.
Organisms: Homo sapiens
Substrates and products: morpholinocarbonyl-Lys-Gly-Ile-Ser-Ser-Gln-Tyr-7-amido-4-(trifluoromethyl)-coumarin + H2O -> ?
Activators (+): monoclonal antibody 8G8F5 enhances enzymatic activity. It recognizes an epitope composed of five discontinuous segments including residues from the kallikrein loop and stabilizes PSA in an open and active conformation that accelerates catalysis
Inhibitors (-): Zn2+ (at pH 7.5, 50% of the PSA enzymatic activity is inhibited by 0.024 mM, 10 mM are needed at pH 5.5 for inhibition. Inhibition is not relieved by monoclonal antibody binding of 8G8F5)
Source tissue: semen
Subunits: dimer (crystallography)
Crystal structure: PSA in complex with monoclonal antibody 8G8F5 or PSA in complex with both 8G8F5 and the fluorogenic substrate morpholinocarbonyl-Lys-Gly-Ile-Ser-Ser-Gln-Tyr-7-amido-4-(trifluoromethyl)-coumarin, by sitting-drop vapor diffusion, between 2.83-3.33 A resolution. Belongs to space group P41212
Purification: by HPLC
Application: medicine (important marker for the diagnosis and management of prostate cancer)
Names used: KLK3; prostate-specific antigen; PSA

Sengupta, S.; Amling, C.; DAmico, A.V.; Blute, M.L. Prostate specific antigen kinetics in the management of prostate cancer (2008), J. Urol., 179, 821-826.
Organisms: Homo sapiens
Activators (+): rate of PSA increase is related to the aggressiveness of the prostate cancer and associated with clinical stage, biopsy grade and initial PSA
Application: medicine (before treatment, prostate specific antigen kinetics may provide valuable prognostic information regarding the risk of treatment failure and subsequent death from cancer. Prostate specific antigen velocity is easier to calculate but prostate specific antigen doubling time may have greater biological justification. Precise cutoff levels require further investigation)
Names used: prostate specific antigen; PSA

Singh, P.; Williams, S.A.; Shah, M.H.; Lectka, T.; Pritchard, G.J.; Isaacs, J.T.; Denmeade, S.R. Mechanistic insights into the inhibition of prostate specific antigen by beta-lactam class compounds (2008), Proteins, 70, 1416-1428.
Organisms: Homo sapiens
Substrates and products: HSSKLQ-7-amido-4-trifluoromethyl-coumarin + H2O -> ?
Inhibitors (-): ((2R,3R)-3-benzyl-1-(ethylsulfonyl)-4-oxoazetidin-2-yl)methyl benzoate; ((2R,3R)-3-benzyl-4-oxo-1-(phenylsulfonyl)azetidin-2-yl)methyl benzoate; ((2R,3R)-3-benzyl-4-oxo-1-tosylazetidin-2-yl)methyl benzoate; ((2S,3S)-3-benzyl-1-(ethylsulfonyl)-4-oxoazetidin-2-yl)methyl benzoate; ((2S,3S)-3-benzyl-4-oxo-1-(phenylsulfonyl)azetidin-2-yl)methyl benzoate; ((2S,3S)-3-benzyl-4-oxo-1-tosylazetidin-2-yl)methyl benzoate; (2R,3R)-benzyl 1-(2-(3-(benzyloxycarbonyl)phenyl)acetyl)-3-(4-hydroxybenzyl)-4-oxoazetidine-2-carboxylate; (2R,3R)-benzyl 1-benzoyl-3-(4-hydroxybenzyl)-4-oxoazetidine-2-carboxylate; (2R,3R)-benzyl 3-benzyl-1-(2-(3-(benzyloxycarbonyl)phenyl)acetyl)-4-oxoazetidine-2-carboxylate; (2R,3R)-ethyl 3-benzyl-4-oxo-1-tosylazetidine-2-carboxylate; (2S,3S)-benzyl 1-(2-(3-(benzyloxycarbonyl)phenyl)acetyl)-3-(4-hydroxybenzyl)-4-oxoazetidine-2-carboxylate; (2S,3S)-benzyl 1-benzoyl-3-(4-hydroxybenzyl)-4-oxoazetidine-2-carboxylate; (2S,3S)-benzyl 3-benzyl-1-(2-(3-(benzyloxycarbonyl)phenyl)acetyl)-4-oxoazetidine-2-carboxylate; (2S,3S)-ethyl 3-benzyl-4-oxo-1-tosylazetidine-2-carboxylate; (3-benzyl-1-(ethylsulfonyl)-4-oxoazetidin-2-yl)methyl benzoate; (3-benzyl-4-oxo-1-tosylazetidin-2-yl)methyl benzoate; 3-(2-((2R,3R)-3-benzyl-2-((4-carboxybenzyloxy)carbonyl)-4-oxoazetidin-1-yl)-2-oxoethyl)benzoic acid; 3-(2-((2S,3S)-3-benzyl-2-((4-carboxybenzyloxy)carbonyl)-4-oxoazetidin-1-yl)-2-oxoethyl)benzoic acid; 3-(2-(3-benzyl-2-((4-carboxybenzyloxy)carbonyl)-4-oxoazetidin-1-yl)-2-oxoethyl)benzoic acid; 4-(((2R,3R)-1-(2-(3-(benzyloxycarbonyl)phenyl)acetyl)-3-(4-hydroxybenzyl)-4-oxoazetidine-2-carbonyloxy)methyl)benzoic acid; 4-(((2R,3R)-3-benzyl-1-(2-(3-((4-carboxybenzyloxy)carbonyl)phenyl)acetyl)-4-oxoazetidine-2-carbonyloxy)methyl)benzoic acid; 4-(((2R,3R)-3-benzyl-1-(2-(3-(benzyloxycarbonyl)phenyl)acetyl)-4-oxoazetidine-2-carbonyloxy)methyl)benzoic acid; 4-(((2S,3S)-1-(2-(3-(benzyloxycarbonyl)phenyl)acetyl)-3-(4-hydroxybenzyl)-4-oxoazetidine-2-carbonyloxy)methyl)benzoic acid; 4-(((2S,3S)-3-benzyl-1-(2-(3-((4-carboxybenzyloxy)carbonyl)phenyl)acetyl)-4-oxoazetidine-2-carbonyloxy)methyl)benzoic acid; 4-(((2S,3S)-3-benzyl-1-(2-(3-(benzyloxycarbonyl)phenyl)acetyl)-4-oxoazetidine-2-carbonyloxy)methyl)benzoic acid; 4-((1-(2-(3-(benzyloxycarbonyl)phenyl)acetyl)-3-(4-hydroxybenzyl)-4-oxoazetidine-2-carbonyloxy)methyl)benzoic acid; 4-((3-benzyl-1-(2-(3-((4-carboxybenzyloxy)carbonyl)phenyl)acetyl)-4-oxoazetidine-2-carbonyloxy)methyl)benzoic acid; 4-((3-benzyl-1-(2-(3-(benzyloxycarbonyl)phenyl)acetyl)-4-oxoazetidine-2-carbonyloxy)methyl)benzoic acid; benzyl 1-(2-(3-(benzyloxycarbonyl)phenyl)acetyl)-3-(4-hydroxybenzyl)-4-oxoazetidine-2-carboxylate; benzyl 1-benzoyl-3-(4-hydroxybenzyl)-4-oxoazetidine-2-carboxylate; benzyl 3-benzyl-1-(2-(3-(benzyloxycarbonyl)phenyl)acetyl)-4-oxoazetidine-2-carboxylate; benzyl 3-benzyl-4-oxo-1-(phenylsulfonyl)azetidine-2-carboxylate; beta-lactams inhibit PSA in a time-dependent fashion, beta-lactams bind covalently with PSA. Specificity of a lactam inhibitor toward PSA can be strengthened by optimizing its C-3 side chain to maximize the hydrophobic and the polar interactions in the S-1 pocket
IC50: 0.00034 mM for benzyl 1-(2-(3-(benzyloxycarbonyl)phenyl)acetyl)-3-(4-hydroxybenzyl)-4-oxoazetidine-2-carboxylate; 0.0011 mM for (2S,3S)-ethyl 3-benzyl-4-oxo-1-tosylazetidine-2-carboxylate; 0.00143 mM for benzyl 3-benzyl-1-(2-(3-(benzyloxycarbonyl)phenyl)acetyl)-4-oxoazetidine-2-carboxylate; 0.0022 mM for (3-benzyl-1-(ethylsulfonyl)-4-oxoazetidin-2-yl)methyl benzoate; 0.00308 mM for benzyl 3-benzyl-4-oxo-1-(phenylsulfonyl)azetidine-2-carboxylate; 0.0035 mM for 4-((1-(2-(3-(benzyloxycarbonyl)phenyl)acetyl)-3-(4-hydroxybenzyl)-4-oxoazetidine-2-carbonyloxy)methyl)benzoic acid; 0.0058 mM for 4-((3-benzyl-1-(2-(3-((4-carboxybenzyloxy)carbonyl)phenyl)acetyl)-4-oxoazetidine-2-carbonyloxy)methyl)benzoic acid; 0.009 mM for 4-((3-benzyl-1-(2-(3-(benzyloxycarbonyl)phenyl)acetyl)-4-oxoazetidine-2-carbonyloxy)methyl)benzoic acid; 0.01 mM for benzyl 1-benzoyl-3-(4-hydroxybenzyl)-4-oxoazetidine-2-carboxylate; 0.1 mM for (2R,3R)-ethyl 3-benzyl-4-oxo-1-tosylazetidine-2-carboxylate
Application: medicine (biomarker used in the diagnosis of prostate cancer and to monitor therapeutic response. Design and development of potent and specific inhibitors of PSA)
Names used: prostate specific antigen; PSA

Weber, W.; Buck, F.; Meyer, A.; Hilz, H. Prostate specific antigen: one out of five disulfide bridges determines inactivation by reduction (2009), Biochem. Biophys. Res. Commun., 379, 1101-1106.
Organisms: Homo sapiens
Protein: KLK3 (P07288)
Substrates and products: methoxysuccinyl-Arg-Pro-Tyr-p-nitroanilide + H2O -> ?
Inhibitors (-): 2-mercaptoethanol (incubation with 3 mM for 30 min at 25°C, in 0.1 ml 0.1 M Tris buffer, pH 7.8, causes 84% loss of activity); dihydrolipoate (incubation with 3 mM for 30 min at 25°C, in 0.1 ml 0.1 M Tris buffer, pH 7.8, causes 65% loss of activity); dithiothreitol (incubation with 3 mM for 30 min at 25°C, in 0.1 ml 0.1 M Tris buffer, pH 7.8, causes a complete loss of activity. Alterates the molecular structure probably associated with an altered loading of the protein with dodecyl sulfate anions. Inactivation of the enzyme appears to follow an all-or-none reaction. Residues Cys22-Cys157 and Cys191-Cys220 are dithiothreitol-sensitive); glutathione (incubation with 3 mM for 30 min at 25°C, in 0.1 ml 0.1 M Tris buffer, pH 7.8, causes 35% loss of activity); 3 mM ascorbate for 30 min at 25°C, in 0.1 ml 0.1 M Tris buffer, pH 7.8, is devoid of inactivating potential. Loss of activity by reduction can be readily reversed by re-oxidation. Inactivation is associated with the reduction of two out of five conserved disulfides. Accessabilty of the Cys191-Cys220 disulfide near the catalytic serine 195 decides on the ability of reductants to inactivate the proteolytic activity of PSA; Tris[2-carboxyethyl] phosphine (incubation with 3 mM for 30 min at 25°C, in 0.1 ml 0.1 M Tris buffer, pH 7.8, causes 87% loss of activity)
IC50: 0.15 mM for dithiothreitol (at 25°C, in 0.1 ml 0.1 M Tris buffer, pH 7.8)
Source tissue: seminal plasma
Purification: by gel filtration
Names used: K3; kallikrein 3; prostate-specific antigen; PSA